Organism: Pseudomonas paraeruginosa (strain DSM 24068 / PA7) (Pseudomonas aeruginosa (strain PA7))

Sub-pathway: N-carbamoylputrescine from agmatine
Step 1 of 1: Agmatine deiminase, gene aguA (PSPA7_0383), UniProt A6UY93, EC 3.5.3.12
  agmatine + H2O = N-carbamoylputrescine + NH4(+) [RHEA:18037]
  Function: Mediates the hydrolysis of agmatine into N-carbamoylputrescine in the arginine decarboxylase (ADC) pathway of putrescine biosynthesis, a basic polyamine.
  Evidence for the pathway: by sequence model

Pathway: putrescine biosynthesis via agmatine pathway (amine and polyamine biosynthesis) in Pseudomonas paraeruginosa (strain DSM 24068 / PA7) (Pseudomonas aeruginosa (strain PA7)).
